Organism: Bos taurus
Type: enzyme
EC: 2.3.1.21
General function: Involved in carnitine O-palmitoyltransferase activity

Reactions:
Palmityl-CoA + L-Carnitine <=> L-Palmitoylcarnitine + Coenzyme A
Stearoyl-CoA + L-Carnitine <=> Stearoylcarnitine + Coenzyme A
4,8-Dimethylnonanoyl-CoA + L-Carnitine <=> 4,8 dimethylnonanoyl carnitine + Coenzyme A
Dodecanoic acid + Coenzyme A => Lauroyl-CoA + L-Carnitine

Pathways:
Beta Oxidation of Very Long Chain Fatty Acids (SMP0087259); Fatty Acid Metabolism (SMP0087172); Mitochondrial Beta-Oxidation of Long Chain Saturated Fatty Acids (SMP0087267); Oxidation of Branched-Chain Fatty Acids (SMP0087255)

Associated metabolites:
L-Carnitine; Palmityl-CoA

Protein: Carnitine O-palmitoyltransferase 2, mitochondrial (gene CPT2, UniProt Q2KJB7, BMDBP00246)